A KEGG ortholog group

[Pathways]
- Base excision repair (map03410)

[Functional classification]
- KEGG Orthology (KO) > Brite Hierarchies > Protein families: genetic information processing > DNA repair and recombination proteins
- Enzymes > 4. Lyases > 4.2  Carbon-oxygen lyases > 4.2.99  Other carbon-oxygen lyases > 4.2.99.18  DNA-(apurinic or apyrimidinic site) lyase
- DNA repair and recombination proteins > Eukaryotic type > SSBR (single strand breaks repair) > BER (base exicision repair) > DNA glycosylases

This ortholog is endonuclease VIII-like 1.
KEGG ortholog K10567
Symbol: NEIL1
EC: 3.2.2.-, 4.2.99.18

[Genes in model organisms]
- Homo sapiens (human): NEIL1
- Mus musculus (house mouse): Neil1
- Rattus norvegicus (rat): Neil1
- Danio rerio (zebrafish): neil1

[Cross-references]
- GO: 0019104 0140078

[References]
- Takao M et al. A back-up glycosylase in Nth1 knock-out mice is a functional Nei (endonuclease VIII) homologue. J Biol Chem 277:42205-13 (2002) doi:10.1074/jbc.M206884200
